Complex: PAR3-PATJ-PALS1 complex
Organism: Canis lupus familiaris
Source: CORUM 5.0

Subunits:
- PALS1
- PARD3
- PATJ